PhoB regulon
Desulfohalobium retbaense DSM 5692, RegPrecise 3

Biological process: Phosphate metabolism
Effector: Inorganic phosphate
Regulator family: OmpR
Regulator locus tag: Dret_0467
Regulog: PhoB - Desulfovibrionales
Regulator type: Transcription factor
Regulation mode: activator
Size: 11 genes in 4 operons
Method: comparative genomics reconstruction; positions are relative to the first gene's start codon

Regulated operons:
- Dret_1981-Dret_1982-Dret_1983-Dret_1984-Dret_1985-Dret_1986-Dret_1987. Site: GCGTCATAGCATTGTCAC at -203 (score 5.4). Genes: Dret_1981: conserved hypothetical protein; Dret_1982: hypothetical protein; Dret_1983: phosphate uptake regulator, PhoU; Dret_1984: RimK domain protein ATP-grasp; Dret_1985: HPr kinase; Dret_1986: protein of unknown function UPF0052 and CofD; Dret_1987: conserved hypothetical protein.
- Dret_1361. Site: TTGTCACACGATTGTATA at -147 (score 4.4). Genes: Dret_1361: oligopeptide/dipeptide ABC transporter, periplasmic oligopeptide/dipeptide-binding protein.
- Dret_2292-Dret_2291. Site: GCGCCATGCCTGTGTCAC at -102 (score 3.9). Genes: Dret_2292: Alkaline phosphatase (EC 3.1.3.1); Dret_2291: YibE/F family protein.
- Dret_0464. Sites: TTGTTACCGCAATGTTAC at -267 (score 4.2); TTGTCGCAGGATTGTCAC at -96 (score 5). Genes: Dret_0464: periplasmic phosphate binding protein.
